A compound

[Reactions]
- this compound + H2O <=> Oxetanocin A + Orthophosphate (R13364, EC 3.1.3.112)

Name of this compound: 4'-Phosphooxetanocin A
KEGG compound C22952
Also called: [(2S,3R,4R)-4-(6-Aminopurin-9-yl)-3-(hydroxymethyl)oxetan-2-yl]methyl phosphate
